Biosynthetic pathway for production of K4 CPS, chondroitin, in E
Masquerading microbial pathogens: Capsular polysaccharides mimic host-tissue molecules. Brady F. Cress, et al. FEMS Microbiol Rev. ;38(4):660-697. PMC4120193, F7

Biosynthetic pathway for production of K4 CPS, chondroitin, in E. coli K4.
